Organism: Schizosaccharomyces pombe
Source: Gene Ontology annotations (PomBase)

Targets (1):
- mpr1 (SPBC725.02), histidine-containing response regulator phosphotransferase Mpr1: target of phosphorelay sensor kinase activity, genetic interaction, during or as part of positive regulation of p38MAPK cascade, PMID 11758939

Protein: mak3
Regulator gene: SPCC74.06, phosphorelay sensor kinase Mak3
